Organism: Homo sapiens
Modification: acetylation

Substrates and sites (the sources may list a subunit or partner of the modifying enzyme):
1. H3-3B: Lys10 [SIGNOR; PMID 34811519]; Lys15 [SIGNOR; PMID 34811519]
2. H3-4: Lys10 [SIGNOR; PMID 34811519]; Lys15 [SIGNOR; PMID 34811519]
3. H3-5: Lys10 [SIGNOR; PMID 34811519]; Lys15 [SIGNOR; PMID 34811519]
4. H3-7: Lys10 [SIGNOR; PMID 34811519]; Lys15 [SIGNOR; PMID 34811519]
5. H3C13: Lys10 [SIGNOR; PMID 34811519]; Lys15 [SIGNOR; PMID 34811519]
6. H3C3: Lys10 [SIGNOR; PMID 34811519]; Lys15 [SIGNOR; PMID 34811519]
7. H3Y1: Lys10 [SIGNOR; PMID 34811519]
8. H3Y2: Lys10 [SIGNOR; PMID 34811519]

Enzyme: ATXN7
Protein name: Ataxin-7